Dipeptides
Rattus norvegicus, Comparative Toxicogenomics Database, MeSH D004151

Interactions in context:
- SLC15A2 protein results in increased transport of Dipeptides (PMID 16041713)

Effects on cell and tissue processes:
- [Plant Extracts affects metabolic process] which results in decreased abundance of Dipeptides, in Serum (PMID 34089294)
